SCNN1B (sodium channel epithelial 1 subunit beta)
Homo sapiens, PhosphoSitePlus regulatory sites

Protein type: Channel, sodium; Membrane protein, integral; Membrane protein, multi-pass; Transporter, ion channel; UBIQUITIN LIGASE
UniProt: P51168

Modified sites with a known effect (1):
- T615 phosphorylation: QALPIPGtPPPNYDS | function: ubiquitination | process: endocytosis, induced | PMID 28588583
